# hsa-miR-548az-5p

Organism: Homo sapiens
Source: miRTarBase
Content: experimentally tested microRNA to target interactions; genes are those of the organism named

Weak evidence from HITS-CLIP, PMID 19536157 (4):
GOLGA2, PPP1R3F, TOGARAM2, ZMAT1

Weak evidence from HITS-CLIP, PMID 21572407 (3):
APOL4 CRIPT PCNX2

Weak evidence from HITS-CLIP, PMID 23313552 (10):
RBMXL1 RPF2 HERPUD2 AQP3 LEPROT PTDSS2 SPRING1 PACRGL CD300LG THAP6

Weak evidence from HITS-CLIP, PMID 23824327 (15):
- SOWAHA (sosondowah ankyrin repeat domain family member A)
- KCNE4 (potassium voltage-gated channel subfamily E regulatory subunit 4)
- NT5DC1 (5'-nucleotidase domain containing 1)
- ZNF429 (zinc finger protein 429)
- ERP44 (endoplasmic reticulum protein 44)
- TM4SF5 (transmembrane 4 L six family member 5)
- ATAT1 (alpha tubulin acetyltransferase 1)
- RPAP2 (RNA polymerase II associated protein 2)
- SLC35B3 (solute carrier family 35 member B3)
- DHODH (dihydroorotate dehydrogenase (quinone))
- SH3KBP1 (SH3 domain containing kinase binding protein 1)
- FZD8 (frizzled class receptor 8)
- BMPR1A (bone morphogenetic protein receptor type 1A)
- ATXN3 (ataxin 3)
- ARL4C (ARF like GTPase 4C)

Weak evidence from HITS-CLIP, PMID 27418678 (2):
- SON (SON DNA and RNA binding protein)
- FGF23 (fibroblast growth factor 23)

Weak evidence from HITS-CLIP, PMID 28735896 (2):
- PFKFB3 (6-phosphofructo-2-kinase/fructose-2,6-biphosphatase 3)
- STON2 (stonin 2)

Weak evidence from PAR-CLIP, HITS-CLIP, PMID 21572407 (1):
ACSL4

Weak evidence from PAR-CLIP, PMID 20371350 (34):
- AKAP17A (A-kinase anchoring protein 17A)
- ASB1 (ankyrin repeat and SOCS box containing 1)
- ATRAID (all-trans retinoic acid induced differentiation factor)
- BICD2 (BICD cargo adaptor 2)
- BMI1 (BMI1 proto-oncogene, polycomb ring finger)
- CAMLG (calcium modulating ligand)
- CCDC6 (coiled-coil domain containing 6)
- CDCA8 (cell division cycle associated 8)
- CEBPB (CCAAT enhancer binding protein beta)
- CLIP4 (CAP-Gly domain containing linker protein family member 4)
- COMMD3-BMI1 (COMMD3-BMI1 readthrough)
- DCK (deoxycytidine kinase)
- DESI1 (desumoylating isopeptidase 1)
- DGAT2 (diacylglycerol O-acyltransferase 2)
- GPR137B (G protein-coupled receptor 137B)
- HMGB2 (high mobility group box 2)
- IGFBP5 (insulin like growth factor binding protein 5)
- ITGB1 (integrin subunit beta 1)
- LSM12 (LSM12 homolog)
- MYLIP (myosin regulatory light chain interacting protein)
- NFATC3 (nuclear factor of activated T cells 3)
- NHS (NHS actin remodeling regulator)
- NUS1 (NUS1 dehydrodolichyl diphosphate synthase subunit)
- PPP2R2A (protein phosphatase 2 regulatory subunit Balpha)
- RAMAC (RNA guanine-7 methyltransferase activating subunit)
- RBM12B (RNA binding motif protein 12B)
- RGS5 (regulator of G protein signaling 5)
- SESN3 (sestrin 3)
- SHH (sonic hedgehog signaling molecule)
- SMG1 (SMG1 nonsense mediated mRNA decay associated PI3K related kinase)
- YY1 (YY1 transcription factor)
- ZBTB7A (zinc finger and BTB domain containing 7A)
- ZNF714 (zinc finger protein 714)
- ZWINT (ZW10 interacting kinetochore protein)

Weak evidence from PAR-CLIP, PMID 21572407 (37):
EGLN1, NETO2, DR1, SLC25A36, DHX33, KATNAL1, CSDE1, BCLAF1, HOXB3, MED21, C19orf47, GNPTAB, SIX4, SMOC1, ARHGAP12, OCLN, EFCAB14, TRIAP1, SIPA1L2, TSC22D2, NDRG1, STK11IP, TPRG1L, BRIX1, YTHDC1,
ADAMTS9, ZNF107, RAB5C, EPHA4, DUSP3, PGK1, RLIM, PTBP1, MCC, IFNGR1, PPP6R3, ZCCHC2

Weak evidence from PAR-CLIP, PMID 22012620 (34):
CCNB1, PANX1, UNK, JMJD1C, AGO2, CLOCK, TMEM196, RBM4B, PYGO1, TMEM131L, ADAT2, SLC7A11, AVL9, DPYSL2, SALL3, MAP4K5, PRKAR1A, MCMBP, HMBOX1, ZMYM1, GPR176, YWHAE, TNRC6A, FCHO2, TIMM17A,
PTBP2, BTG1, KLF3, KMT2B, LIMA1, ELL2, BTBD9, TPK1, STC2

Weak evidence from PAR-CLIP, PMID 22100165 (20):
A1CF, ANKRD26, ATAD2, CADM2, CEP170, DLC1, FAM120AOS, GLIS3, GMFB, ITGA2, NDST4, PFKFB2, SLCO5A1, SRSF11, SSU72, ST8SIA5, SYNJ2BP, TM6SF1, VPS50, ZNF623

Weak evidence from PAR-CLIP, PMID 22291592 (1):
GPM6A

Weak evidence from PAR-CLIP, PMID 23446348 (37):
- RBM20 (RNA binding motif protein 20)
- ZNF850 (zinc finger protein 850)
- GRB10 (growth factor receptor bound protein 10)
- QKI (QKI, KH domain containing RNA binding)
- FNBP1L (formin binding protein 1 like)
- ID2 (inhibitor of DNA binding 2)
- CDCA4 (cell division cycle associated 4)
- SINHCAF (SIN3-HDAC complex associated factor)
- PKNOX1 (PBX/knotted 1 homeobox 1)
- PHTF2 (putative homeodomain transcription factor 2)
- KBTBD8 (kelch repeat and BTB domain containing 8)
- CRIM1 (cysteine rich transmembrane BMP regulator 1)
- SENP3 (SUMO specific peptidase 3)
- NABP1 (nucleic acid binding protein 1)
- H2BC7 (H2B clustered histone 7)
- MORF4L1 (mortality factor 4 like 1)
- NUFIP2 (nuclear FMR1 interacting protein 2)
- NR2F6 (nuclear receptor subfamily 2 group F member 6)
- PEX5L (peroxisomal biogenesis factor 5 like)
- NIBAN1 (niban apoptosis regulator 1)
- CEP104 (centrosomal protein 104)
- SMAD4 (SMAD family member 4)
- ZNF180 (zinc finger protein 180)
- LAPTM4B (lysosomal protein transmembrane 4 beta)
- E2F3 (E2F transcription factor 3)
- RAN (RAN, member RAS oncogene family)
- SOCS5 (suppressor of cytokine signaling 5)
- ITM2C (integral membrane protein 2C)
- SGMS2 (sphingomyelin synthase 2)
- RRAGD (Ras related GTP binding D)
- DONSON (DNA replication fork stabilization factor DONSON)
- PCLAF (PCNA clamp associated factor)
- BNIP2 (BCL2 interacting protein 2)
- ZC3H12C (zinc finger CCCH-type containing 12C)
- ZNF12 (zinc finger protein 12)
- E2F7 (E2F transcription factor 7)
- RAB9A (RAB9A, member RAS oncogene family)

Weak evidence from PAR-CLIP, PMID 23592263 (50):
- CITED2 (Cbp/p300 interacting transactivator with ED-rich tail 2)
- ARID4B (AT-rich interaction domain 4B)
- GNS (glucosamine (N-acetyl)-6-sulfatase)
- CD55 (CD55 molecule (Cromer blood group))
- CNOT4 (CCR4-NOT transcription complex subunit 4)
- KPNA2 (karyopherin subunit alpha 2)
- MRI1 (methylthioribose-1-phosphate isomerase 1)
- POU2F1 (POU class 2 homeobox 1)
- L2HGDH (L-2-hydroxyglutarate dehydrogenase)
- MYO1D (myosin ID)
- REL (REL proto-oncogene, NF-kB subunit)
- UGCG (UDP-glucose ceramide glucosyltransferase)
- PITPNA (phosphatidylinositol transfer protein alpha)
- KLHL28 (kelch like family member 28)
- KDM5B (lysine demethylase 5B)
- ATP6V0B (ATPase H+ transporting V0 subunit b)
- ZNF652 (zinc finger protein 652)
- PDRG1 (p53 and DNA damage regulated 1)
- ANKRD50 (ankyrin repeat domain 50)
- PRICKLE4 (prickle planar cell polarity protein 4)
- SHOC2 (SHOC2 leucine rich repeat scaffold protein)
- LASP1 (LIM and SH3 protein 1)
- SOX4 (SRY-box transcription factor 4)
- PPP1R15B (protein phosphatase 1 regulatory subunit 15B)
- ARPC5 (actin related protein 2/3 complex subunit 5)
- SGMS1 (sphingomyelin synthase 1)
- RRAS2 (RAS related 2)
- SPAM1 (sperm adhesion molecule 1)
- RHOB (ras homolog family member B)
- TSC22D3 (TSC22 domain family member 3)
- NCOA3 (nuclear receptor coactivator 3)
- LCOR (ligand dependent nuclear receptor corepressor)
- GID4 (GID complex subunit 4 homolog)
- STMN1 (stathmin 1)
- NAA50 (N-alpha-acetyltransferase 50, NatE catalytic subunit)
- SNAPIN (SNAP associated protein)
- EFNA2 (ephrin A2)
- RAB22A (RAB22A, member RAS oncogene family)
- S100A11 (S100 calcium binding protein A11)
- PRR14L (proline rich 14 like)
- CCDC86 (coiled-coil domain containing 86)
- ARHGAP1 (Rho GTPase activating protein 1)
- SPRED1 (sprouty related EVH1 domain containing 1)
- BBX (BBX high mobility group box domain containing)
- WAC (WW domain containing adaptor with coiled-coil)
- CSNK1A1 (casein kinase 1 alpha 1)
- YWHAZ (tyrosine 3-monooxygenase/tryptophan 5-monooxygenase activation protein zeta)
- MORF4L2 (mortality factor 4 like 2)
- PGM2L1 (phosphoglucomutase 2 like 1)
- MAP3K2 (mitogen-activated protein kinase kinase kinase 2)

Weak evidence from PAR-CLIP, PMID 23708386 (1):
- ZNF99 (zinc finger protein 99)

Weak evidence from PAR-CLIP, PMID 24398324 (10):
C3orf38, DNAJB9, EEF2, IGF1R, SECISBP2L, SKIL, SLC12A5, SUCO, TRIM37, ZBTB4

Weak evidence from PAR-CLIP, PMID 26701625 (5):
EREG KLF13 PIP4K2C PPP1R18 PRRC2B

Weak evidence from PAR-CLIP, PMID 27292025 (3):
- EVC (EvC ciliary complex subunit 1)
- NDNF (neuron derived neurotrophic factor)
- HCCS (holocytochrome c synthase)
